MAPK8IP3
Type: protein
Organism: Homo sapiens
Identifier: Q9UPT6
Protein name: C-Jun-amino-terminal kinase-interacting protein 3

Curated causal relations that act on it:
- JNK (protein family: MAPK8, MAPK9, MAPK10) up-regulates MAPK8IP3 by phosphorylation.
  Evidence (PMID 15767678; Homo sapiens; inferred from 70% family members): Phosphoamino acid analysis confirmed that jnk caused thr phosphorylation of jip3 (fig. _(fig.3c).3c). This phosphorylation on thr was markedly decreased when thr266, thr276, and thr287 were replaced with ala. These data indicate that jnk phosphorylated jip3 on thr266, thr276, and thr287 in vitro.
- MAPK10 (Mitogen-activated protein kinase 10) up-regulates MAPK8IP3 by phosphorylation at Thr265 (GQSSAAAtPSTTGTK), Thr286 (SVPSAAVtPLNESLQ), Thr275 (TTGTKSNtPTSSVPS).
  Evidence (PMID 15767678; Homo sapiens): Phosphoamino acid analysis confirmed that jnk caused thr phosphorylation of jip3 (fig. _(fig.3c).3c). This phosphorylation on thr was markedly decreased when thr266, thr276, and thr287 were replaced with ala. These data indicate that jnk phosphorylated jip3 on thr266, thr276, and thr287 in vitro.
- MAPK8 (Mitogen-activated protein kinase 8) up-regulates MAPK8IP3 by phosphorylation at Thr265 (GQSSAAAtPSTTGTK), Thr275 (TTGTKSNtPTSSVPS), Thr286 (SVPSAAVtPLNESLQ).
  Evidence (PMID 15767678; Homo sapiens): Phosphoamino acid analysis confirmed that jnk caused thr phosphorylation of jip3 (fig. _(fig.3c).3c). This phosphorylation on thr was markedly decreased when thr266, thr276, and thr287 were replaced with ala. These data indicate that jnk phosphorylated jip3 on thr266, thr276, and thr287 in vitro.
- MAPK9 (Mitogen-activated protein kinase 9) up-regulates MAPK8IP3 by phosphorylation at Thr265 (GQSSAAAtPSTTGTK), Thr275 (TTGTKSNtPTSSVPS), Thr286 (SVPSAAVtPLNESLQ).
  Evidence (PMID 15767678; Homo sapiens): Phosphoamino acid analysis confirmed that jnk caused thr phosphorylation of jip3 (fig. _(fig.3c).3c). This phosphorylation on thr was markedly decreased when thr266, thr276, and thr287 were replaced with ala. These data indicate that jnk phosphorylated jip3 on thr266, thr276, and thr287 in vitro.
- ROCK1 (Rho-associated protein kinase 1) up-regulates MAPK8IP3 by phosphorylation at Ser364 (TRLDRTGsSPTQGIV), Ser365 (RLDRTGSsPTQGIVN), Ser314 (RAREKRDsRNMEVQV).
  Evidence (PMID 15767678; Homo sapiens): Identification of rock1 as an upstream activator of the jip-3 to jnk signaling axis in response to uvb damage. phosphorylation of jip-3 by rock1 was crucial for the recruitment of jnk. Inhibition of the activity of rock1 in keratinocytes resulted in decreased activation of the jnk pathway and thus a reduction in apoptosis.